MNXR186971: reaction in the MetaNetX namespace

Reaction: 8-OH-dADP (MNXM735337) + H2O (WATER) = 8-oxo-dAMP (MNXM819942) + phosphate (MNXM9)
Not balanced or not checked.
Compounds:
- 8-OH-dADP (MNXM735337; seedM:cpd25973), C10H12N4O11P2, charge -2, SMILES O=C1NC=NC2=C1NC(=O)N2[C@H]1C[C@H](O)[C@@H](COP(=O)([O-])OP(=O)([O-])O)O1
- H2O (WATER; mnx:WATER), H2O, charge 0, SMILES [H]O[H]
- 8-oxo-dAMP (MNXM819942; chebi:71361), C10H12N5O7P, charge -2, SMILES NC1=NC=NC2=C1NC(=O)N2[C@H]1C[C@H](O)[C@@H](COP(=O)([O-])[O-])O1
- phosphate (MNXM9; chebi:43474), HO4P, charge -2, SMILES [H]OP(=O)([O-])[O-]

The same reaction in each source database:
- ModelSEED rxn46608: H2O + 8-OH-dADP = Phosphate + H+ + 8-oxo-dAMP
